MNXR184653: reaction in the MetaNetX namespace

Reaction: L-Alanyl-AmbB + L-glutamyl-AmbE = ACP
Not balanced or not checked.
Compounds:
- L-Alanyl-AmbB (MNXM1091377; seedM:cpd36289), C17H32N4O9PS*2, charge 1, SMILES [*][NH2+][C@@H](COP(=O)([O-])OCC(C)(C)[C@@H](O)C(=O)NCCC(=O)NCCSC(=O)[C@H](C)[NH3+])C([*])=O
- L-glutamyl-AmbE (MNXM1091443; seedM:cpd36860), C19H33N4O11PS*2, charge 0, SMILES [*][NH2+][C@@H](COP(=O)([O-])OCC(C)(C)[C@@H](O)C(=O)NCCC(=O)NCCSC(=O)[C@@H]([NH3+])CCC(=O)[O-])C([*])=O
- ACP (MNXM740696; seedM:cpd11493)

The same reaction in each source database:
- ModelSEED rxn42511: L-Alanyl-AmbB + L-glutamyl-AmbE = H+ + ACP
